Reaction: 6alpha-hydroxycastasterone = 6-deoxocastasterone + O2
Not balanced or not checked.

The same reaction in each source database:
- ModelSEED: O2 + 6-Deoxocastasterone = 6alpha-Hydroxy-castasterone

Names: RXN-778; reac_985

Source identifiers: ModelSEED rxn30930
MetaNetX MNXR179510
